Pathway figure: Selection of enriched pathways and genes and their involvement in various tumorigenic pathways
Paper: The cancer-associated, gain-of-function TP53 variant P152Lp53 activates multiple signaling pathways implicated in tumorigenesis. Siddharth Singh, et al. J Biol Chem. 2019 Sep 20;294(38):14081-14095. PMC6755804, Figure 4
Candidate Homo sapiens genes, from OCR of the figure and alias matching: PPARG, RASSF1, SMO, RBX1, PPARA, ETS2, MAP3K8, GATA3, RASSF2, RANBP2, WDR11, STAG2, HIVEP1, HTRA1, PDCD4, MORC4, H19, DMBT1, MEG3, OSGIN1, CTCFL, ZNRF3, MTOR, CXCL1, NGFR, NGF, GSTP1, DSP, RPRM, IL12RB2, FDXR, RALGDS, FRAT2, LAMC2, CXCL14, TRIP11, LFNG, DHRS3, BRWD3, ARMCX1, LDB1, BRD3, TIAM1, PSAP, PTCH1, SATB1, PITX1, TERT, NRIP1, CNTRL, COL9A3, P4HA1, FOSB, MMP1, FOXO4, SPOCK3, ADAMTS1, COL11A1, NPY1R, RHO, TIE1, ARHGEF4, DPPA2, S100A14, CD74, EGFR

Caption: Selection of enriched pathways and genes and their involvement in various tumorigenic pathways. a, Onco, tumor suppressor, and dual role of DEG and their enriched pathway networks showing various pathways in metastasis and proliferation. b, hierarchical clustering of DEG, GSEA, and Reactome FI enrichment and other comparisons. DEG up-regulated (log2FC) and in TSG/ONCO data sets (TSG/ONCO genes), the ONCO genes and the literature reported P53 up-regulated genes as shown in red. DEG down-regulated (log2FC) and in TSG/ONCO data sets (TSG/ONCO genes), the TSG (tumor suppressor) genes, and the literature reported P53 down-regulated genes as shown in blue. The black lines are the genes selected for ECM, Rho-GTPase, and EGFR pathways, which mostly fall in the densely clustered region of the genes that are involved in various P53-regulated mechanisms.
